microRNA: hsa-miR-650
Species: Homo sapiens
Database: DIANA-TarBase

Experimentally supported targets (88):
- PABPC4 (poly(A) binding protein cytoplasmic 4)
- METTL16 (methyltransferase 16, RNA N6-adenosine)
- HNRNPUL1 (heterogeneous nuclear ribonucleoprotein U like 1)
- MICALL1 (MICAL like 1)
- SLC16A3 (solute carrier family 16 member 3)
- STRADB (STE20 related adaptor beta)
- BACH1 (BTB domain and CNC homolog 1)
- STAG1 (STAG1 cohesin complex component)
- CDH4 (cadherin 4)
- RAC1 (Rac family small GTPase 1)
- CSRNP1 (cysteine and serine rich nuclear protein 1)
- SRRM2 (serine/arginine repetitive matrix 2)
- NCBP1 (nuclear cap binding protein subunit 1)
- NSD2 (nuclear receptor binding SET domain protein 2)
- LMNA (lamin A/C)
- LTBP1 (latent transforming growth factor beta binding protein 1)
- RAB3B (RAB3B, member RAS oncogene family)
- ACKR3 (atypical chemokine receptor 3)
- FLNA (filamin A)
- KARS1 (lysyl-tRNA synthetase 1)
- ARHGDIA (Rho GDP dissociation inhibitor alpha)
- ZNF473 (zinc finger protein 473)
- RBBP6 (RB binding protein 6, ubiquitin ligase)
- BRD8 (bromodomain containing 8)
- CTSB (cathepsin B)
- PRKAR1A (protein kinase cAMP-dependent type I regulatory subunit alpha)
- RFX7 (regulatory factor X7)
- VPS25 (vacuolar protein sorting 25 homolog)
- ECM1 (extracellular matrix protein 1)
- TTI1 (TELO2 interacting protein 1)
- BAZ1B (bromodomain adjacent to zinc finger domain 1B)
- MEPCE (methylphosphate capping enzyme)
- DRAM1 (DNA damage regulated autophagy modulator 1)
- ECE1 (endothelin converting enzyme 1)
- ANKRD52 (ankyrin repeat domain 52)
- PIGT (phosphatidylinositol glycan anchor biosynthesis class T)
- HUWE1 (HECT, UBA and WWE domain containing E3 ubiquitin protein ligase 1)
- CSF3 (colony stimulating factor 3)
- APBB2 (amyloid beta precursor protein binding family B member 2)
- WDFY3 (WD repeat and FYVE domain containing 3)
- DNMT3A (DNA methyltransferase 3 alpha)
- SERPINE1 (serpin family E member 1)
- CNP (2',3'-cyclic nucleotide 3' phosphodiesterase)
- MAPKAPK2 (MAPK activated protein kinase 2)
- LDLR (low density lipoprotein receptor)
- WSB1 (WD repeat and SOCS box containing 1)
- ARF1 (ARF GTPase 1)
- RPL3 (ribosomal protein L3)
- CALR (calreticulin)
- TNFRSF10D (TNF receptor superfamily member 10d)
- ZNFX1 (zinc finger NFX1-type containing 1)
- NR2C1 (nuclear receptor subfamily 2 group C member 1)
- XPO6 (exportin 6)
- PKM (pyruvate kinase M1/2)
- HADHA (hydroxyacyl-CoA dehydrogenase trifunctional multienzyme complex subunit alpha)
- TUBB2A (tubulin beta 2A class IIa)
- PLEC (plectin)
- ATN1 (atrophin 1)
- P3H1 (prolyl 3-hydroxylase 1)
- RAVER1 (ribonucleoprotein, PTB binding 1)
- SRPRA (SRP receptor subunit alpha)
- SPEN (spen family transcriptional repressor)
- TCTN3 (tectonic family member 3)
- AXL (AXL receptor tyrosine kinase)
- ILF3 (interleukin enhancer binding factor 3)
- NOTCH2 (notch receptor 2)
- ITSN2 (intersectin 2)
- CEBPB (CCAAT enhancer binding protein beta)
- USP22 (ubiquitin specific peptidase 22)
- PSMF1 (proteasome inhibitor subunit 1)
- CPXM2 (carboxypeptidase X, M14 family member 2)
- DOCK1 (dedicator of cytokinesis 1)
- AP1G1 (adaptor related protein complex 1 subunit gamma 1)
- GPCPD1 (glycerophosphocholine phosphodiesterase 1)
- ZNF697 (zinc finger protein 697)
- SREBF2 (sterol regulatory element binding transcription factor 2)
- CD274 (CD274 molecule)
- HK1 (hexokinase 1)
- TRIP12 (thyroid hormone receptor interactor 12)
- FOXP1 (forkhead box P1)
- GTF3C3 (general transcription factor IIIC subunit 3)
- ATG2A (autophagy related 2A)
- WASF3 (WASP family member 3)
- EPS15 (epidermal growth factor receptor pathway substrate 15)
- ATXN2L (ataxin 2 like)
- PRRC2A (proline rich coiled-coil 2A)
- TTLL4 (tubulin tyrosine ligase like 4)
- HBP1 (HMG-box transcription factor 1)
